Text mining of the figure suggests these Homo sapiens genes: STAT3, JAK2, FTO

Caption: In PTC, glycolysis is crucial for tumor growth. The enzyme FTO regulates PTC growth by affecting the stability of the APOE gene [193,197]. Reduced FTO levels lead to increased APOE expression, which promotes glycolysis through the IL-6/JAK2/STAT3 signaling pathway. Thus, FTO acts as a suppressor of PTC growth [193]
Paper: The Role of Apolipoproteins in the Commonest Cancers: A Review. Nour M. Darwish, et al. Cancers (Basel). 2023 Dec;15(23). PMC10705282, F4
Pathway figure: In PTC, glycolysis is crucial for tumor growth
